matrix metalloproteinase-26 (matrilysin-2, endometase)
KEGG ortholog K08004
Symbol: MMP26
EC: 3.4.24.-

## Genes in model organisms
  Homo sapiens (human): MMP26
